Target family: TRRAP subfamily
Class: enzyme

Members:
transformation/transcription domain associated protein: TRRAP (transformation/transcription domain associated protein)